tyrphostin AG 1024
Rattus norvegicus, Comparative Toxicogenomics Database, MeSH C447031

Tyrphostin AG 1024 results in decreased activity of protein:
- Igf1r (PMID 22067323)

Interactions in context:
- tyrphostin AG 1024 inhibits the reaction [estradiol-17 beta-glucuronide affects the localization of ABCB11 protein] (PMID 29090346)
- tyrphostin AG 1024 inhibits the reaction [estradiol-17 beta-glucuronide affects the localization of ABCC2 protein] (PMID 29090346)
- tyrphostin AG 1024 inhibits the reaction [estradiol-17 beta-glucuronide results in increased phosphorylation of AKT1 protein] (PMID 29090346)
- tyrphostin AG 1024 inhibits the reaction [Zinc Sulfate results in increased phosphorylation of AKT1 protein] (PMID 19946718)
- tyrphostin AG 1024 inhibits the reaction [Honghua extract, Carthamus tinctorius inhibits the reaction [Lipopolysaccharides results in increased cleavage of CASP3 protein]] (PMID 31486215)
- tyrphostin AG 1024 inhibits the reaction [Honghua extract, Carthamus tinctorius inhibits the reaction [Lipopolysaccharides results in increased cleavage of CASP9 protein]] (PMID 31486215)
- tyrphostin AG 1024 inhibits the reaction [FSHB protein results in increased abundance of Progesterone] (PMID 22067323)
- tyrphostin AG 1024 inhibits the reaction [Honghua extract, Carthamus tinctorius inhibits the reaction [Lipopolysaccharides results in increased phosphorylation of GATA4 protein]] (PMID 31714667)
- tyrphostin AG 1024 inhibits the reaction [Honghua extract, Carthamus tinctorius inhibits the reaction [Lipopolysaccharides results in decreased expression of IGF1R protein]] (PMID 31486215)
- tyrphostin AG 1024 inhibits the reaction [INS protein results in increased uptake of cobaltous chloride] (PMID 14622148)
- tyrphostin AG 1024 inhibits the reaction [Zinc Sulfate results in increased phosphorylation of MAPK1 protein] (PMID 19946718)
- tyrphostin AG 1024 inhibits the reaction [Zinc Sulfate results in increased phosphorylation of MAPK3 protein] (PMID 19946718)
- tyrphostin AG 1024 inhibits the reaction [Honghua extract, Carthamus tinctorius inhibits the reaction [Lipopolysaccharides results in increased expression of NPPA protein]] (PMID 31714667)
- tyrphostin AG 1024 inhibits the reaction [Honghua extract, Carthamus tinctorius inhibits the reaction [Lipopolysaccharides results in increased expression of NPPB protein]] (PMID 31714667)

Effects on cell and tissue processes:
- tyrphostin AG 1024 inhibits the reaction [Honghua extract, Carthamus tinctorius inhibits the reaction [Lipopolysaccharides results in decreased cellular metabolic process]], in Embryo, Mammalian, Heart, Myoblasts, Cell Line (PMID 31486215)
